Organism: Homo sapiens

Subunits
Crk-like protein (CRKL, UniProt P46109). May mediate the transduction of intracellular signals.
Wiskott-Aldrich syndrome protein (WAS, UniProt P42768). Effector protein for Rho-type GTPases. Regulates actin filament reorganization via its interaction with the Arp2/3 complex. Important for efficient actin polymerization. Possible regulator of lymphocyte and platelet function. Mediates actin filament reorganization and the formation of actin pedestals upon infection by pathogenic bacteria.
WAS/WASL-interacting protein family member 1 (WIPF1, UniProt O43516). Plays a role in the reorganization of the actin cytoskeleton. Contributes with NCK1 and GRB2 in the recruitment and activation of WASL. May participate in regulating the subcellular localization of WASL, resulting in the disassembly of stress fibers in favor of filopodia formation. Plays a role in the formation of cell ruffles (By similarity). Plays an important role in the intracellular motility of vaccinia virus by functioning as an adapter for recruiting WASL to vaccinia virus.

Enzyme or complex: CRKL-WIPF1-WAS complex